# phosphodiesterase 10A
Class: enzyme
Family: Phosphodiesterases, 3',5'-cyclic nucleotide (PDEs)
Genes: human PDE10A; mouse Pde10a; rat Pde10a

Ligands:
- Approved drug: papaverine (inhibitor, inhibition; pIC50 7.7; human; PMID 21705115)
- Approved drug: papaverine (inhibitor, inhibition; pIC50 7.8; human; PMID 21087867)
- PBF-999 (inhibitor, inhibition; pIC50 8.2; human)
- PDE4 inhibitor 16 (inhibitor, inhibition; pIC50 6.0; human; PMID 31099559)
- TC-E 5005 (inhibitor, inhibition; pIC50 8.1; human; PMID 21988093)
- TP-10 (inhibitor, inhibition; pIC50 9.5; rat; PMID 18287214)
- compound 19 [PMID: 22142545] (inhibitor, inhibition, selective; pKi 9.0; human; PMID 22142545)
- compound 27 [PMID: 22142545] (inhibitor, inhibition, selective; pKi 8.3; human; PMID 22142545)
- elpipodect (inhibitor, inhibition; pKi 10.5; human; PMID 36624931)
- mardepodect (inhibitor, inhibition, selective; pIC50 9.4; human; PMID 19630403)
- mardepodect (inhibitor, inhibition; pIC50 9.7; rat; PMID 18287214)